Thermodynamics of the reactions of pancreatic ribonuclease (EC 3.1.27.5), NIST TECRDB

cytidine 2':3'-(cyclic)phosphate(aq) + H2O(l) = cytidine 3'-monophosphate(aq)
  Bahr J.T.; Cathou R.E.; Hammes G.G.; J. Biol. Chem.; 240 3372 (1965). Method: calorimetry. Buffer: Tris (0.20 mol dm-3).
  - ΔH -50.6 kJ/mol, T 298.15 K, pH 8.4
cytidine 2':3'-(cyclic)phosphate(aq) + H2O(l) = cytidine 3'-monophosphate(aq)
  Tribout M.; Paredes S.; Leonis J.; Biochem. J.; 153 89 (1976). Method: calorimetry. Buffer: acetate.
  - ΔH -33.9 kJ/mol, T 298.15 K, pH 5.0